Organism: Campylobacter curvus (strain 525.92)

Sub-pathway: L-leucine from 3-methyl-2-oxobutanoate
Step 2 of 4: 3-isopropylmalate dehydratase large subunit, gene leuC (Ccur92_17060), UniProt A7H0L8, EC 4.2.1.33
  (2R,3S)-3-isopropylmalate = (2S)-2-isopropylmalate [RHEA:32287]
  Cofactors: [4Fe-4S] cluster
  Evidence for the pathway: by sequence model

Pathway: L-leucine biosynthesis (amino-acid biosynthesis) in Campylobacter curvus (strain 525.92).
